# INCENP
Organism: Homo sapiens
Identifier: Q9NQS7
Protein name: Inner centromere protein

Regulation collected from pathway and interaction resources:
AURKB (Aurora kinase B) activates INCENP [BioGRID, DIP, HINT, HPRD, HPRD-phos, IntAct, Lit-BM-17, PhosphoNetworks, PhosphoPoint, PhosphoSite, REACH, RLIMS-P, SIGNOR, SPIKE, Sparser, Wang, dbPTM, iPTMnet, phosphoELM; PMID 12925766, 19357306, 20739936, 11050385, 16239925, 16571674, 17956729, 20562864, 21346195, 21554500, 22920039, 27332895, 29568061, 32707033, 33961781, 35271311, 16565220, 18669648, 18691976, 20068231, 21051298, 15249581, 15316025, 18477699, 18773538, 19951914, 19995937, 20430883, 18767990, 19303298, 20619651, 22024163, 22814604, 25892238, 27512725, 32028528, 32356865, 33067654, 26460953, 15630414, 19369195]
CDK1 (Cyclin-dependent kinase 1) activates INCENP [PhosphoSite, REACH, RLIMS-P, SIGNOR, Sparser, iPTMnet, phosphoELM; PMID 16378098, 19303298, 20427271, 20633640, 21149564, 24656812, 25798441, 26460953, 26528436, 28314740, 29971233, 30684807, 32245944, 32356865]
AURKA (Aurora kinase A) activates INCENP [DIP, HINT, SIGNOR; PMID 19357306, 11050385, 18773538, 16824953]
AURKC (Aurora kinase C) acts on INCENP [HINT, HPRD, IntAct, PhosphoPoint, PhosphoSite, Wang; PMID 27332895, 32707033, 33961781, 15316025]
CDC14A (Dual specificity protein phosphatase CDC14A) acts on INCENP [DEPOD; PMID 15263015]
CHEK2 (Serine/threonine-protein kinase Chk2) activates INCENP [PhosphoSite, SIGNOR, Sparser; PMID 33355621]
LATS1 (Serine/threonine-protein kinase LATS1) acts on INCENP [PhosphoSite, RLIMS-P, iPTMnet; PMID 27512725]
LATS2 (Serine/threonine-protein kinase LATS2) acts on INCENP [PhosphoSite, RLIMS-P, iPTMnet; PMID 27512725]
Signalling regulators without a cited paper, each activates INCENP: ADCY7, CENPA, CTNNB1, KIF20A, PEBP1, TCF7L2 [Wang]
Centromeric alpha-satellite RNA acts on INCENP [lncrnadb; PMID 17623812]
Phosphorylation at Thr59 by CDK1 [KEA, PhosphoSite, REACH, RLIMS-P, Sparser; PMID 16378098, 19303298, 21149564, 24656812, 25798441, 26460953, 26528436, 28314740, 30684807, 32356865]; AURKB [PhosphoSite, RLIMS-P; PMID 26460953]
Phosphorylation at Ser72 by AURKB [HPRD, PhosphoNetworks, PhosphoSite, phosphoELM]
Phosphorylation at Ser91 by CHEK2 [PhosphoSite, SIGNOR, Sparser; PMID 33355621]
Phosphorylation at Thr412 by CDK1 [REACH, SIGNOR, Sparser; PMID 16378098, 20427271, 20633640, 26460953, 29971233]
Phosphorylation at Thr494 by AURKB [PhosphoSite]
Phosphorylation at Ser518 by AURKB [PhosphoSite]
Phosphorylation at Thr888 by AURKB [HPRD, KEA; PMID 12925766, 18669648, 18691976, 20068231]
Phosphorylation at Ser889 by AURKB [HPRD, KEA; PMID 12925766, 18669648, 18691976]
Phosphorylation at Ser890 by AURKB [HPRD, KEA; PMID 12925766, 16565220, 18669648, 18691976]
Phosphorylation at Thr892 by AURKB [HPRD, PhosphoSite, SIGNOR, dbPTM, phosphoELM; PMID 12925766, 16565220, 19369195]; AURKC [PhosphoSite]
Phosphorylation at Ser893 by AURKB [HPRD, PhosphoNetworks, PhosphoSite, SIGNOR, dbPTM, phosphoELM; PMID 12925766, 16565220, 18669648, 18691976]; AURKC [PhosphoSite]
Phosphorylation at Ser894 by AURKB [HPRD, KEA, PhosphoSite, RLIMS-P, SIGNOR, Sparser, dbPTM, phosphoELM; PMID 12925766, 27512725, 16565220, 18669648, 18691976]; LATS1 [PhosphoSite, RLIMS-P; PMID 27512725]; LATS2 [PhosphoSite, RLIMS-P; PMID 27512725]; AURKC [PhosphoSite]
Phosphorylation at Ser895 by AURKB [KEA; PMID 12925766, 16565220]
Phosphorylation at Ser899 by AURKB [HPRD, KEA, PhosphoSite, phosphoELM; PMID 12925766]
Binding partners, no direction known: BIRC5 [HINT, HPRD, IntAct, Lit-BM-17, SPIKE, Wang; PMID 11516652, 16239925, 16571674, 17099693, 17956729, 21225229, 32356865, 33961781, 21051298, 19951914]; CBX5 [HINT, HPRD, IntAct, Lit-BM-17, SPIKE; PMID 20562864, 21346195, 9864353, 17145710]; CDCA8 [HINT, HPRD, IntAct, Lit-BM-17, Wang; PMID 15249581, 16571674, 17956729, 20739936, 32356865, 16239925, 17099693, 18946085, 19951914]; H2AZ1 [HPRD, Lit-BM-17, SPIKE; PMID 12660166]

Intercellular roles and location: intracellular